MNXR142823: Dolichol phosphate flippase (liver)

Reaction: Dolichol phosphate, human liver homolog (MNXM145597) [side 1] = Dolichol phosphate, human liver homolog (MNXM145597) [side 2]
Mass and charge balanced. Transport between compartments.
Compounds:
- Dolichol phosphate, human liver homolog (MNXM145597; biggM:dolp__L)

The same reaction in each source database:
- BiGG DOLP_Lter (Dolichol phosphate flippase (liver)): 0.1 Dolichol phosphate, human liver homolog [cytosol] = 0.1 Dolichol phosphate, human liver homolog [endoplasmic reticulum]
- BiGG HMR_7257 (HMR 7257): Dolichol phosphate, human liver homolog [cytosol] = Dolichol phosphate, human liver homolog [endoplasmic reticulum]
